Organism: Homo sapiens
Source: OmniPath, functional category of intercellular communication
Parent category: secreted peptidase

Members (15):
- MMP1, MMP10, MMP11, MMP12, MMP13, MMP19, MMP2, MMP20, MMP21, MMP26, MMP28, MMP3, MMP7, MMP8, MMP9

Category: m10 metallopeptidase